1-acyl-sn-glycero-3-phospho-(N-acyl)-serine

SwissLipids class SLM:000782278.
Parent class: Glycerophosphoserines
Formula: C8H10NO10PR2
SMILES: C([C@H](NC(*)=O)C([O-])=O)OP(=O)([O-])OC[C@H](O)COC(=O)*
ChEBI: CHEBI:157758
Lipid structures in the class: 1